Operon: yobN to yobO operon
Species: Bacillus subtilis 168
Database: SubtiWiki

Genes in order:
1. yobN (BSU_19020): unknown
2. yobO (BSU_19030): unknown
